receptor
Organism: Homo sapiens
Source: talklr, role

Members (651):
- ABCA1, ACKR1, ACKR2, ACKR3, ACKR4, ACVR1, ACVR1B, ACVR1C, ACVR2A, ACVR2B, ACVRL1, ADCY1, ADCY7, ADCY8, ADCY9, ADCYAP1R1, ADGRB2, ADGRE2, ADGRE5, ADGRG1, ADGRL1, ADGRL2, ADGRL4, ADIPOR1, ADIPOR2, ADORA1, ADORA2B, ADRA2A, ADRA2B, ADRB2, ADRB3, AGR2, AGTR1, AGTR2, ALK, AMFR, AMHR2, APCDD1, APLNR, APLP2, AQP1, ART1, ASGR1, ASGR2, ASIC3, ATP1A3, ATP6AP2, ATRN, AVPR1A, AVPR1B
- AVPR2, AXL, BAMBI, BCAM, BDKRB1, BDKRB2, BEX3, BMPR1A, BMPR1B, BMPR2, BOC, BRS3, C3AR1, C5AR1, C5AR2, CACHD1, CACNA1C, CALCR, CALCRL, CANX, CATSPER1, CAV1, CCKAR, CCKBR, CCR1, CCR10, CCR2, CCR3, CCR4, CCR5, CCR6, CCR7, CCR8, CCR9, CCRL2, CD109, CD151, CD177, CD180, CD19, CD1A, CD1B, CD247, CD27, CD28, CD36, CD3D, CD3G, CD4, CD40
- CD44, CD46, CD47, CD48, CD5, CD53, CD63, CD72, CD74, CD79A, CD81, CD82, CD9, CD93, CDH10, CDH19, CDH2, CDH5, CDH6, CDH7, CDON, CELSR1, CFTR, CHRM1, CHRM3, CHRNA4, CLDN2, CLDN4, CLEC10A, CLEC2B, CLEC4M, CMKLR1, CMKLR2, CNR1, CNTFR, CNTN1, CNTNAP1, CNTNAP2, COL13A1, COL17A1, CR1, CRHR1, CRHR2, CRLF1, CSF1R, CSF2RA, CSF2RB, CSF3R, CSPG4, CX3CR1
- CXCR1, CXCR2, CXCR3, CXCR4, CXCR5, CXCR6, DCBLD2, DCC, DCHS1, DDR1, DDR2, DPP4, DRD2, DRD4, DYSF, EDA2R, EDAR, EDNRA, EDNRB, EGFR, ENG, EPHA1, EPHA2, EPHA3, EPHA4, EPHA5, EPHA6, EPHA7, EPHA8, EPHB1, EPHB2, EPHB3, EPHB4, EPHB6, EPOR, ERBB2, ERBB3, ERBB4, ESAM, F11R, F2R, F2RL1, F2RL2, F2RL3, F3, FAP, FAS, FCER1A, FCGR1A, FGFR1
- FGFR2, FGFR3, FGFR4, FGFRL1, FLT1, FLT3, FLT4, FPR1, FPR2, FPR3, FSHR, FXYD6, FZD1, FZD10, FZD2, FZD3, FZD4, FZD5, FZD6, FZD7, FZD8, FZD9, GABBR2, GALR1, GALR2, GALR3, GCGR, GFRA1, GFRA2, GFRA3, GFRA4, GHR, GHRHR, GHSR, GIPR, GJB2, GLP1R, GLP2R, GNRHR, GP1BA, GP1BB, GP9, GPC1, GPC2, GPC4, GPC5, GPIHBP1, GPR135, GPR151, GPR162
- GPR182, GPR37, GPR37L1, GPR39, GPR75, GRIN2C, GRIN2D, GRM1, GRM5, GRPR, GUCY2C, GUCY2D, GYPE, HCRTR1, HCRTR2, HFE, HHIP, HJV, HLA-F, HMMR, HRH4, HTR2A, HTR2C, HTR6, IFITM1, IFNAR1, IFNAR2, IFNGR1, IFNGR2, IFNLR1, IGF1R, IGF2R, IGFLR1, IL10RA, IL10RB, IL11RA, IL12RB1, IL12RB2, IL13RA1, IL13RA2, IL15RA, IL17RA, IL17RB, IL17RC, IL18R1, IL18RAP, IL1R1, IL1R2, IL1RAP, IL1RAPL1
- IL1RL2, IL20RA, IL20RB, IL21R, IL22RA1, IL22RA2, IL23R, IL27RA, IL2RA, IL2RB, IL2RG, IL31RA, IL3RA, IL4R, IL5RA, IL6R, IL6ST, IL7R, IL9R, INSR, ITGA1, ITGA10, ITGA11, ITGA2, ITGA2B, ITGA3, ITGA4, ITGA5, ITGA6, ITGA7, ITGA8, ITGA9, ITGAD, ITGAE, ITGAL, ITGAM, ITGAV, ITGAX, ITGB1, ITGB2, ITGB3, ITGB4, ITGB5, ITGB6, ITGB7, ITGB8, JMJD6, KCNA3, KCND1, KCND2
- KCNJ10, KCNJ15, KCNJ4, KDR, KEL, KIDINS220, KIR2DL1, KIR2DL3, KIR2DL4, KIR2DS4, KIR3DL1, KIR3DL2, KISS1R, KIT, KLB, KLRC1, KLRC2, KLRD1, KLRG1, KLRK1, KREMEN1, KREMEN2, LAMP1, LDLR, LEPR, LGR4, LGR5, LGR6, LHCGR, LIFR, LILRA3, LILRB1, LILRB2, LINGO1, LMBR1L, LPAR1, LPAR2, LPAR3, LPAR4, LRP1, LRP11, LRP2, LRP4, LRP5, LRP6, LRP8, LRRC4, LRRC4C, LSR, LTBR
- LY6G6C, LY96, LYVE1, MAG, MAGED1, MARCO, MAS1, MC1R, MC2R, MC3R, MC4R, MC5R, MCAM, MCHR1, MCHR2, MERTK, MET, MFRP, MLNR, MMP24, MOG, MPL, MRC2, MRGPRX1, MRGPRX2, MST1R, MTNR1A, MTNR1B, MUSK, NCR3, NCSTN, NECTIN1, NECTIN2, NECTIN3, NECTIN4, NEO1, NGFR, NMBR, NMUR1, NMUR2, NOTCH1, NOTCH2, NOTCH3, NOTCH4, NPBWR1, NPBWR2, NPFFR1, NPFFR2, NPR1, NPR2
- NPR3, NPSR1, NPTN, NPY1R, NPY2R, NPY4R, NPY5R, NRCAM, NRP1, NRP2, NRSN1, NRXN1, NRXN2, NRXN3, NT5E, NTRK1, NTRK2, NTRK3, NTSR1, NTSR2, OCLN, OGFR, OLR1, OPRD1, OPRK1, OPRL1, OPRM1, OR1E1, OR1G1, ORAI2, OSMR, OXTR, P2RX7, P2RY12, P2RY14, PDGFRA, PDGFRB, PECAM1, PGAP6, PGRMC1, PHEX, PLA2R1, PLAUR, PLD2, PLGRKT, PLSCR4, PLXNA1, PLXNA2, PLXNA3, PLXNA4
- PLXNB1, PLXNB2, PLXNB3, PLXNC1, PLXND1, PRLHR, PRLR, PROCR, PROKR1, PROKR2, PTCH1, PTCH2, PTGDR, PTGDR2, PTGIR, PTH1R, PTH2R, PTPRA, PTPRB, PTPRD, PTPRF, PTPRG, PTPRM, PTPRS, PTPRU, PTPRZ1, PVR, QRFPR, RAMP1, RAMP2, RAMP3, RET, RHAG, RHBDL2, ROBO1, ROBO2, ROBO3, ROBO4, ROR1, ROR2, RPSA, RTN4R, RTN4RL1, RXFP1, RXFP2, RXFP3, RXFP4, RYK, S1PR1, S1PR3
- S1PR4, S1PR5, SCARB1, SCARF1, SCN5A, SCN8A, SCTR, SDC1, SDC2, SDC3, SDC4, SELE, SELL, SELP, SIRPA, SIRPB1, SIRPG, SLC16A2, SLC16A4, SLC17A7, SLC18A2, SLC18A3, SLC37A1, SLC40A1, SLC44A5, SLC45A3, SLC5A11, SLC9C2, SMO, SORCS3, SORL1, SORT1, SSTR1, SSTR2, SSTR3, SSTR4, SSTR5, ST14, STRA6, TACR1, TACR2, TACR3, TBXA2R, TEK, TFR2, TFRC, TGFBR1, TGFBR2, TGFBR3, THBD
- TIE1, TLR1, TLR2, TLR4, TLR5, TLR6, TLR9, TMEM222, TMEM67, TMPRSS6, TNFRSF10A, TNFRSF10B, TNFRSF10C, TNFRSF10D, TNFRSF11A, TNFRSF11B, TNFRSF12A, TNFRSF13B, TNFRSF13C, TNFRSF14, TNFRSF17, TNFRSF18, TNFRSF19, TNFRSF1A, TNFRSF1B, TNFRSF21, TNFRSF25, TNFRSF4, TNFRSF6B, TNFRSF8, TNFRSF9, TRAF2, TRAF3, TREM2, TRHR, TSHR, TSPAN1, TYRO3, TYROBP, UNC5A, UNC5B, UNC5C, UNC5D, UTS2R, VANGL1, VIPR1, VIPR2, VLDLR, VTCN1, XCR1
- ZNRF3